Proposed schematic presentation of SiO2NP-induced stress response signalling pathway
Activation of stress-related signalling pathway in human cells upon SiO2 nanoparticles exposure as an early indicator of cytotoxicity. Bashir Mustafa Mohamed, et al. J Nanobiotechnology. 2011;9:29-29. PMC3164618, Figure 11

A proposed schematic presentation of SiO2NP-induced stress response signalling pathway. SiO2NP enter the cells by endocytosis and activate the SAPK pathway. Activated JNK and p38 further trigger the nuclear translocation of transcription factor ATF-2 with a consequent induction of stress response signalling pathways.

Automatic matches of the figure's words to Homo sapiens gene names (unchecked): MAPK10, MAPK14, MAPK8, MAPK11, MAPK9, ATF2, MAPK13, MAPK12
